A compound

Properties:
  Formula: NaI
  Exact mass: 149.8942
  Mol weight: 149.8942

Classification:
  Animal drugs in Japan > 96  Agents affecting metabolism > 963  Mineral and preparations > 9632  Halogen compounds and preparations

This compound is Sodium iodide.
KEGG compound C14042

Comment:
  Same as: D04874

Cross-references:
  CAS: 7681-82-5
  PubChem: 854281
  ChEBI: 33167
